Organism: Streptococcus pyogenes serotype M2 (strain MGAS10270)

Sub-pathway: CoA from (R)-pantothenate
Step 1 of 5: Pantothenate kinase, gene coaA (MGAS10270_Spy1059), UniProt Q1JGM0, EC 2.7.1.33
  (R)-pantothenate + ATP = (R)-4'-phosphopantothenate + ADP + H(+) [RHEA:16373]
  Location: Cytoplasm
  Evidence for the pathway: by sequence model
Step 4 of 5: Phosphopantetheine adenylyltransferase, gene coaD (MGAS10270_Spy1282), UniProt Q1JFZ7, EC 2.7.7.3
  (R)-4'-phosphopantetheine + ATP + H(+) = 3'-dephospho-CoA + diphosphate [RHEA:19801]
  Cofactors: Mg(2+)
  Location: Cytoplasm
  Evidence for the pathway: by sequence model

Pathway: coenzyme A biosynthesis (cofactor biosynthesis) in Streptococcus pyogenes serotype M2 (strain MGAS10270).
